Pathway figure: The M-CNP/Mn@pPHS nanoplatform: Design of the Sox4/Hif-1Alpha-responsive plasmid for logic AND gate-controlled pyroptosis
Paper: Leveraging the crosstalk between cGAS-STING and pyroptosis by nanomedicine to enhance antitumor immunity. Yumin Wang, et al. J Nanobiotechnology. 2026;24(NA). PMC13227771, F18
Automatic matches of the figure's words to Homo sapiens gene names (unchecked): GSDMD, CNP, SOX4

Caption: Schematic of the M-CNP/Mn@pPHS nanoplatform: Design of the Sox4/Hif-1α-responsive plasmid for logic AND gate-controlled pyroptosis. Its synthetic pathway. The nanoplatform targets tumors via homologous membranes and is internalized. Lysosomal degradation releases the pPHS plasmid and Mn²⁺. The AND gate ensures tumor-specific activation of caspase-1/GSDMD pyroptosis, while Mn²⁺ amplifies the cGAS-STING pathway, jointly stimulating DC maturation, T cell priming, and immunogenic cell death for potent antitumor immunity
